satratoxin H
Rattus norvegicus, Comparative Toxicogenomics Database, MeSH C014184

Satratoxin H results in increased cleavage of protein:
- Casp3, Parp1 (PMID 22863859)

Satratoxin H results in increased phosphorylation of protein:
- H2ax (PMID 22863859)

Interactions in context:
- pyrazolanthrone inhibits the reaction [satratoxin H results in increased cleavage of CASP3 protein] (PMID 22863859)
- SB 203580 inhibits the reaction [satratoxin H results in increased cleavage of CASP3 protein] (PMID 22863859)
